Pathway: Calvin cycle
Organism: Brassica napus (Rape)

Class: Carbohydrate biosynthesis

Member: Fructose-1,6-bisphosphatase, chloroplastic, gene FBP, UniProt Q07204, EC 3.1.3.11
  beta-D-fructose 1,6-bisphosphate + H2O = beta-D-fructose 6-phosphate + phosphate [RHEA:11064]
  Cofactors: Mg(2+)
  Location: Plastid, chloroplast stroma
